Text mining of the figure suggests these Homo sapiens genes: KRAS, RALA, PTEN, CCR2, CCL2

Caption: Promising targets for lung cancer. (A) KRAS mutation-related genes are promising targets for silencing since they lead to TKI resistance defeating the use of EGFR-TKI. (B) Akt1 onco-protein is one of the isoforms of serine-threonine kinase Akt protein which is activated in phosphoinositide 2-kinase (P13K-AkT) pathway. P13K-AKT pathway plays a significant role in cancer cell proliferation because when it is activated in cancer cells it enhances the nutrient uptake promoting cell growth. Hence, Akt1 is a favorable target for inhibiting cancer cell proliferation. (C) Transcription factors activated by inflammatory pathways coordinate production of cytokines or chemokines such as reactive oxygen species (ROS), tumor necrosis factor-α (TNF-α), interleukins and interferons to recruit and activate immune cells in cancerous cells. After that, cytokines activate the same transcription factors in recruited immune cells. As a result, immune system is constantly being activated leading to chronic inflammation that promotes tumor growth. Also, immunosuppressive behaviors of regulatory T cells (Tregs), MDSCs and TAMs further progression of cancer. (D) Metastasis is a complex process that has several stages such as angiogenesis that leads to primary tumor growth, intravasation which assists in traveling thorough the bloodstream, extravasation into distal tissue and metastatic growth. This process is inefficient and only a few cancerous cells survive this process therefore micro-environment interactions are essential to facilitate every stage of the process. Thus, the genes associated with these interactions are promising targets for decreasing lung metastasis potential. Image created using Biorender.com.
Paper: Progress in non-viral localized delivery of siRNA therapeutics for pulmonary diseases. Jingjing Gao, et al. Acta Pharm Sin B. 2023 Apr;13(4):1400-1428. PMC10150162, F9
Pathway figure: Progress in non-viral localized delivery of siRNA therapeutics for pulmonary diseases
